Methane metabolism in Saccharomyces cerevisiae S288C
Subsystem of Dikicioglu2018 - Genome-scale metabolic model of Saccharomyces cerevisiae including comprehensive iron metabolism network (BioModels MODEL1709260000), a genome-scale metabolic model of Saccharomyces cerevisiae S288C. It holds 18 reactions and 21 genes.
The model assigns no subsystems; reactions are grouped by the KEGG pathway of their KEGG reaction, so a group may be only a fragment of its pathway.

reaction | equation | compartment | EC | gene rule | PMID
acetyl-CoA synthetase | acetate + ATP + CoA => acetyl-CoA + AMP + diphosphate | cytoplasm | - | ACS1 [YAL054C] or ACS2 [YLR153C] | 8910545
acetyl-CoA synthetase | acetate + ATP + CoA => acetyl-CoA + AMP + diphosphate | mitochondrion | - | ACS1 [YAL054C] | -
acetyl-CoA synthetase nuclear | acetate + ATP + CoA => acetyl-CoA + AMP + diphosphate | nucleus | - | ACS2 [YLR153C] | 16857587
dihydroxyacetone kinase | ATP + glycerone => ADP + dihydroxyacetone phosphate + H+ | cytoplasm | - | DAK2 [YFL053W] or DAK1 [YML070W] | -
glycine hydroxymethyltransferase | L-serine + THF <=> 5,10-methylenetetrahydrofolate + H2O + L-glycine | mitochondrion | - | SHM1 [YBR263W] | 22672422, 8852837
malate dehydrogenase | (S)-malate + NAD <=> H+ + NADH + oxaloacetate | mitochondrion | - | MDH1 [YKL085W] | 9175438
malate dehydrogenase, cytoplasmic | (S)-malate + NAD <=> H+ + NADH + oxaloacetate | cytoplasm | - | MDH2 [YOL126C] | 11914276
malate dehydrogenase, peroxisomal | (S)-malate + NAD <=> H+ + NADH + oxaloacetate | peroxisome | - | MDH3 [YDL078C] | 9175438
phosphoglycerate dehydrogenase | 3-phosphoglycerate + NAD => 3-phospho-hydroxypyruvate + H+ + NADH | cytoplasm | - | SER3 [YER081W] or SER33 [YIL074C] | 12525494
phosphoserine transaminase | 3-phospho-hydroxypyruvate + L-glutamate => 2-oxoglutarate + 3-phospho-serine | cytoplasm | - | SER1 [YOR184W] | 8017107
phosphoserine phosphatase (L-serine) | 3-phospho-serine + H2O => L-serine + phosphate | cytoplasm | - | SER2 [YGR208W] | 1326413
glycine hydroxymethyltransferase | L-serine + THF <=> 5,10-methylenetetrahydrofolate + H2O + L-glycine | cytoplasm | - | SHM2 [YLR058C] | 8852837
phosphoglycerate mutase | 3-phosphoglycerate <=> 2-phospho-D-glyceric acid | cytoplasm | - | GPM1 [YKL152C] | 3033435
enolase | 2-phospho-D-glyceric acid <=> H2O + phosphoenolpyruvate | cytoplasm | - | ENO1 [YGR254W] or ENO2 [YHR174W] | 7520111
S-formylglutathione hydralase | H2O + S-formylglutathione <=> formate + glutathione + H+ | cytoplasm | - | YJL068C | -
formate dehydrogenase | formate + NAD => CO2 + NADH | cytoplasm | - | FDH1 [YOR388C] | -
fructose-bisphosphatase | D-fructose 1,6-bisphosphate + H2O => D-fructose 6-phosphate + phosphate | cytoplasm | - | FBP1 [YLR377C] | -
phosphofructokinase | ATP + D-fructose 6-phosphate => ADP + D-fructose 1,6-bisphosphate + H+ | cytoplasm | - | PFK1 [YGR240C] and PFK2 [YMR205C] | 3007939